Relations of Homo sapiens UXS1 in HumanCyc, through Pathway Commons
Pathway Commons derived these pairs by rule from the database's reactions. Any PMIDs belong to those reactions, and may not test the pair.

UXS1 catalyses a step that follows the step catalysed by SLC35D1.